Data on one enzyme class from the literature (BRENDA) (part 3 of 3)
Reaction: S-adenosyl-L-methionine + cytosine34 in tRNA precursor = S-adenosyl-L-homocysteine + 5-methylcytosine34 in tRNA precursor
Natural substrates and products in Methanocaldococcus jannaschii: S-adenosyl-L-methionine + cytosine40 in tRNA precursor -> S-adenosyl-L-homocysteine + 5-methylcytosine40 in tRNA precursor [Awai 2011]; S-adenosyl-L-methionine + cytosine48 in tRNA -> S-adenosyl-L-homocysteine + 5-methylcytosine48 in tRNA [Awai 2011]
Substrates and products in Methanocaldococcus jannaschii: highly conserved residues form a large, positively charged surface, which seems to be suitable for tRNA binding. Substrate specificity and methylation sites on tRNA, overview [Awai 2011]
Cofactors in Methanocaldococcus jannaschii: the S-adenosyl-L-methionine analigue sinefungin is bound in a negatively charged pocket near helix alpha8, binding structure, detailed overview [Awai 2011]; S-adenosyl-L-methionine (helix alpha8 can adopt two different conformations, thereby controlling the entry of S-adenosyl-L-methionine into the active site) [Awai 2011]
pH optimum in Methanocaldococcus jannaschii: 7.7 (assay at) [Awai 2011]
Temperature optimum in Methanocaldococcus jannaschii: 70 °C (assay at) [Awai 2011]
Crystal structure in Methanocaldococcus jannaschii: Trm4 free and in complex with sinefungin, hanging-drop vapor diffusion, 0.001 ml of protein solution containing 10.8 mg/ml protein with 0.001 ml of crystallization solution containing 100 mM Tris-HCl, pH 7.4, 200 mM MgCl2, 25% PEG 3350, and 6% v/v isopropanol for MJ0026 alone, and 20 100 mM Tris-HCl, pH 7.4, 200 mM MgCl2, 25% PEG 3350, 3 mM sinefungin, and 10 mM cytidine for Mj0026 with sinefungin, cryoprotectant 20% glycerol and 20% PEG 400, respectively, X-ray diffraction structure determination and analysis at 1.27 A and 2.3 A resolutions, respectively [Awai 2011]
Cloning in Methanocaldococcus jannaschii: gene MJ0026, expression in Escherichia coli strain BL21-CodonPlus(DE3)-RIL [Awai 2011]
Purification in Methanocaldococcus jannaschii: recombinant MJ0026 from Escherichia coli strain BL21-CodonPlus(DE3)-RIL by heat treatment, anion exchange and hydroxyapatite chromatography, and dialysis [Awai 2011]
Natural substrates and products in Pyrococcus horikoshii: S-adenosyl-L-methionine + cytosine72 in tRNACys -> S-adenosyl-L-homocysteine + 5-methylcytosine72 in tRNACys [Bohnsack 2019]; S-adenosyl-L-methionine + cytosine72 in tRNAThr -> S-adenosyl-L-homocysteine + 5-methylcytosine72 in tRNAThr [Bohnsack 2019]
Substrates and products in Pyrococcus horikoshii: susbtrate specificity of NSUN6, overview [Bohnsack 2019]
Cofactors in Pyrococcus horikoshii: S-adenosyl-L-methionine [Bohnsack 2019]
Function in Pyrococcus horikoshii: physiological function (cytoplasmic transfer RNAs are methylated by NSUN2, NSUN6, and DNMT2. Structural differences in PhNSUN6 enable the archaeal enzyme to bind tRNAs containing either U73 or G73, thereby broadening its target spectrum compared to its human homologue enzyme, comparison of NSUN family enzymes, overview. The NSUN family enzymes use the cysteine located in amino acid motif VI for the nucleophilic attack on carbon 6 of the target cytosine in RNA. In all seven human NSUN variants, the catalytic cysteine is preceded by threonine. Hydrogen bonding with the backbone carbonyl of proline and the aspartate side chain in motif IV orients the base in the active site and assists bond formation by transient protonation of the endocyclic N3 of cytidine. The activated nucleobase then accepts a methyl group from the properly positioned SAM cofactor, resulting in the formation of a carbon-carbon bond and generation of S-adenosylhomocysteine (SAH). To complete the reaction, the covalently bound methylated RNA has to be released from the protein. This elimination is assisted by the cysteine located in motif IV of NSUN proteins. This cysteine is located next to the conserved proline and acts as a base to deprotonate the tetrahedral carbon and initiate the elimination reaction that restores the unsaturated m5C heterocycle. m5C72 is reported to promote the thermal stability of PhtRNAs. Roles of m5C RNA methyltransferases in development and disease, overview) [Bohnsack 2019]
Natural substrates and products in Schizosaccharomyces pombe 972 / Schizosaccharomyces pombe ATCC 24843: S-adenosyl-L-methionine + cytosine34 in tRNA -> S-adenosyl-L-homocysteine + 5-methylcytosine34 in tRNA [Liu 2017]; S-adenosyl-L-methionine + cytosine34 in tRNAPro(CGG) -> S-adenosyl-L-homocysteine + 5-methylcytosine34 in tRNAPro(CGG) [Liu 2017]; S-adenosyl-L-methionine + cytosine48 in tRNA -> S-adenosyl-L-homocysteine + 5-methylcytosine48 in tRNA [Liu 2017]; S-adenosyl-L-methionine + cytosine48 in tRNALeu(CAA) -> S-adenosyl-L-homocysteine + 5-methylcytosine48 in tRNALeu(CAA) [Liu 2017]; S-adenosyl-L-methionine + cytosine49 in tRNA -> S-adenosyl-L-homocysteine + 5-methylcytosine49 in tRNA [Liu 2017]; S-adenosyl-L-methionine + cytosine49 in tRNAPro(CGG) -> S-adenosyl-L-homocysteine + 5-methylcytosine49 in tRNAPro(CGG) [Liu 2017]; S-adenosyl-L-methionine + cytosine50 in tRNA -> S-adenosyl-L-homocysteine + 5-methylcytosine50 in tRNA [Liu 2017]; S-adenosyl-L-methionine + cytosine50 in tRNAPro(CGG) -> S-adenosyl-L-homocysteine + 5-methylcytosine50 in tRNAPro(CGG) [Liu 2017]
Substrates and products in Schizosaccharomyces pombe 972 / Schizosaccharomyces pombe ATCC 24843: Trm4b is active on the wild-type tRNA, its activity is slightly enhanced on C34A and completely abrogated on C49A, indicating that Trm4b has in vitro activity on tRNAProCGG and is specific for C49, which is in agreement with in vivo methylation data. Substrate specificity, comparison to trm4a, overview [Liu 2017]; C34 methylation depends on Trm4a in both tRNALeuCAA and tRNAProCGG. Substrate specificity, comparison to trm4b, overview [Liu 2017]
Natural substrates and products in Nannochloropsis oculata: identification of single-nucleotide resolution of m5C sites in non-coding ribosomal RNAs and transfer RNAs of all three subcellular transcriptomes across six diverse species, overview [Burgess 2015]
Cofactors in Nannochloropsis oculata: S-adenosyl-L-methionine [Burgess 2015]
Function in Nannochloropsis oculata: evolution (both the nucleotide position and percent methylation of tRNAs and rRNAs m5C sites were conserved across all species analysed) [Burgess 2015]; physiological function (post-transcriptional methylation of RNA cytosine residues to 5-methylcytosine (m5C) is an important modification that regulates RNA metabolism) [Burgess 2015]
Source tissue in Nannochloropsis oculata: tRNAHis m5C levels are unusually responsive to yeast growth conditions [Burgess 2015]
Natural substrates and products in Brassica rapa / Ginkgo biloba: identification of single-nucleotide resolution of m5C sites in non-coding ribosomal RNAs and transfer RNAs of all three subcellular transcriptomes across six diverse species, overview [Burgess 2015]
Cofactors in Brassica rapa / Ginkgo biloba: S-adenosyl-L-methionine [Burgess 2015]
Function in Brassica rapa / Ginkgo biloba: evolution (both the nucleotide position and percent methylation of tRNAs and rRNAs m5C sites are conserved across all species analysed, overview) [Burgess 2015]; physiological function (post-transcriptional methylation of RNA cytosine residues to 5-methylcytosine (m5C) is an important modification that regulates RNA metabolism) [Burgess 2015]
Natural substrates and products in Caulerpa taxifolia: identification of single-nucleotide resolution of m5C sites in non-coding ribosomal RNAs and transfer RNAs of all three subcellular transcriptomes across six diverse species, overview [Burgess 2015]
Cofactors in Caulerpa taxifolia: S-adenosyl-L-methionine [Burgess 2015]
Function in Caulerpa taxifolia: evolution (both the nucleotide position and percent methylation of tRNAs and rRNAs m5C sites are conserved across all species analysed) [Burgess 2015]; physiological function (post-transcriptional methylation of RNA cytosine residues to 5-methylcytosine (m5C) is an important modification that regulates RNA metabolism) [Burgess 2015]
Natural substrates and products in Triticum turgidum subsp. durum: identification of single-nucleotide resolution of m5C sites in non-coding ribosomal RNAs and transfer RNAs of all three subcellular transcriptomes across six diverse species, overview [Burgess 2015]
Cofactors in Triticum turgidum subsp. durum: S-adenosyl-L-methionine [Burgess 2015]
Function in Triticum turgidum subsp. durum: evolution (both the nucleotide position and percent methylation of tRNAs and rRNAs m5C sites were conserved across all species analysed) [Burgess 2015]; physiological function (post-transcriptional methylation of RNA cytosine residues to 5-methylcytosine (m5C) is an important modification that regulates RNA metabolism) [Burgess 2015]
Natural substrates and products in Saccharomyces cerevisiae BY4741: S-adenosyl-L-methionine + cytosine34 in tRNA -> S-adenosyl-L-homocysteine + 5-methylcytosine34 in tRNA (cf. EC 2.1.1.203) [Preston 2013]; S-adenosyl-L-methionine + cytosine40 in tRNA -> S-adenosyl-L-homocysteine + 5-methylcytosine40 in tRNA [Preston 2013]; S-adenosyl-L-methionine + cytosine48 in tRNA -> S-adenosyl-L-homocysteine + 5-methylcytosine48 in tRNA [Preston 2013]; S-adenosyl-L-methionine + cytosine48 in tRNAHis -> S-adenosyl-L-homocysteine + 5-methylcytosine48 in tRNAHis [Preston 2013]; S-adenosyl-L-methionine + cytosine49 in tRNA -> S-adenosyl-L-homocysteine + 5-methylcytosine49 in tRNA [Preston 2013]
Natural substrates and products in Pyrococcus horikoshii ATCC 700860 / Pyrococcus horikoshii DSM 12428 / Pyrococcus horikoshii JCM 9974 / Pyrococcus horikoshii NBRC 100139 / Pyrococcus horikoshii OT-3: S-adenosyl-L-methionine + cytosine72 in tRNACys -> S-adenosyl-L-homocysteine + 5-methylcytosine72 in tRNACys [Bohnsack 2019]; S-adenosyl-L-methionine + cytosine72 in tRNAThr -> S-adenosyl-L-homocysteine + 5-methylcytosine72 in tRNAThr [Bohnsack 2019]
Substrates and products in Pyrococcus horikoshii ATCC 700860 / Pyrococcus horikoshii DSM 12428 / Pyrococcus horikoshii JCM 9974 / Pyrococcus horikoshii NBRC 100139 / Pyrococcus horikoshii OT-3: susbtrate specificity of NSUN6, overview [Bohnsack 2019]
Substrates and products in Saccharomyces cerevisiae Pp1001: S-adenosyl-L-methionine + cytosine40 in tRNA precursor -> S-adenosyl-L-homocysteine + 5-methylcytosine49 in tRNA precursor (the enzymatic formation of m5C at position 40 in the anticodon stem is strictly dependent on the presence of the intron. Enzymatic formation of m5C40 is independent of the whole architecture of the tRNA molecule and takes place on a minisubstrate composed of the anticodon stem nd loop of yeast tRNAPhe prolonged by its natural 19 nt intron) [Jiang 1997]; S-adenosyl-L-methionine + cytosine49 in tRNA -> S-adenosyl-L-homocysteine + 5-methylcytosine48 in tRNA (yeast tRNA(GAA)) [Jiang 1997]

Enzyme: EC 2.1.1.202: multisite-specific tRNA:(cytosine-C5)-methyltransferase.
Protein in Methanocaldococcus jannaschii: gene MJ0026 [Awai 2011]
Names used in Methanocaldococcus jannaschii: MJ0026 [Awai 2011]; RNA:m5C methyltransferase [Awai 2011]; TRM4 [Awai 2011]
Protein in Pyrococcus horikoshii: PH1991 (O57712) [Bohnsack 2019]
Names used in Pyrococcus horikoshii: 5-methylcytosine RNA methyltransferase [Bohnsack 2019]; M5C RNA methyltransferase [Bohnsack 2019]; PhNSUN6 [Bohnsack 2019]; tRNA (cytosine72-C5)-methyltransferase (UniProt) [Bohnsack 2019]; tRNA:m5C72 MTase (UniProt) [Bohnsack 2019]
Protein in Schizosaccharomyces pombe 972 / Schizosaccharomyces pombe ATCC 24843: trm4b (O13935), trm4a (Q9HGQ2) [Liu 2017]
Protein in Nannochloropsis oculata: studied in [Burgess 2015]
Names used in Nannochloropsis oculata: TRM4 [Burgess 2015]
Protein in Brassica rapa / Ginkgo biloba: studied in [Burgess 2015]
Names used in Brassica rapa / Ginkgo biloba: TRM4 [Burgess 2015]
Protein in Caulerpa taxifolia: studied in [Burgess 2015]
Names used in Caulerpa taxifolia: TRM4 [Burgess 2015]
Protein in Triticum turgidum subsp. durum: studied in [Burgess 2015]
Names used in Triticum turgidum subsp. durum: TRM4 [Burgess 2015]
Protein in Saccharomyces cerevisiae BY4741: studied in [Preston 2013]
Protein in Pyrococcus horikoshii ATCC 700860 / Pyrococcus horikoshii DSM 12428 / Pyrococcus horikoshii JCM 9974 / Pyrococcus horikoshii NBRC 100139 / Pyrococcus horikoshii OT-3: PH1991 (O57712) [Bohnsack 2019]
Protein in Saccharomyces cerevisiae Pp1001: studied in [Jiang 1997]

References:
[Jiang 1997] Jiang, H.Q.; Motorin, Y.; Jin, Y.X.; Grosjean, H. Pleiotropic effects of intron removal on base modification pattern of yeast tRNAPhe: an in vitro study (1997), Nucleic Acids Res., 25, 2694-2701.
[Awai 2011] Awai, T.; Ochi, A.; Ihsanawati, A.; Sengoku, T.; Hirata, A.; Bessho, Y.; Yokoyama, S.; Hori, H. Substrate tRNA recognition mechanism of a multisite-specific tRNA methyltransferase, Aquifex aeolicus Trm1, based on the X-ray crystal structure (2011), J. Biol. Chem., 286, 35236-35246.
[Burgess 2015] Burgess, A.; David, R.; Searle, I. Conservation of tRNA and rRNA 5-methylcytosine in the kingdom Plantae (2015), BMC Plant Biol., 15, 199.
[Preston 2013] Preston, M.; DSilva, S.; Kon, Y.; Phizicky, E. TRNAHis 5-methylcytidine levels increase in response to several growth arrest conditions in Saccharomyces cerevisiae (2013), RNA, 19, 243-256.
[Bohnsack 2019] Bohnsack, K.; Hoebartner, C.; Bohnsack, M. Eukaryotic 5-methylcytosine (M5C) RNA methyltransferases mechanisms, cellular functions, and links to disease (2019), Genes (Basel), 10, 102 .
[Liu 2017] Liu, R.; Long, T.; Li, J.; Li, H.; Wang, E. Structural basis for substrate binding and catalytic mechanism of a human RNA m5C methyltransferase NSun6 (2017), Nucleic Acids Res., 45, 6684-6697 .